Curated chemical-gene interactions, Comparative Toxicogenomics Database
Organism: organism not stated

Interactions in context:
- the compound promotes the reaction [PTH protein results in increased import of Cadmium Chloride] (PMID 1648802)
- Nifedipine inhibits the reaction [the compound promotes the reaction [PTH protein results in increased import of Cadmium Chloride]] (PMID 1648802)

Compound: 3-Pyridinecarboxylic acid, 1,4-dihydro-2,6-dimethyl-5-nitro-4-(2-(trifluoromethyl)phenyl)-, Methyl ester (MeSH D001498)
